Metabolic pathways involved in DNA damage and repair
The roles of glucose metabolic reprogramming in chemo- and radio-resistance. Jinguan Lin, et al. J Exp Clin Cancer Res. 2019;38:218. PMC6533757, F2

Simplified diagram of the main metabolic pathways involved in DNA damage/repair. Continuous activation of aerobic glycolysis can increase the capture of glucose into the cytoplasm by up-regulating the expression of glucose transporters (GLUTs) and substantially enhance the high rate of glucose influx via activating HK, PFK, and aldolase enzyme and promoting their expression, which in turn facilitates the aerobic glycolysis. The glycolytic switch in tumor cells allows the direct or indirect flux of glycolytic intermediates to many biosynthetic pathways (e.g., pentose phosphate pathway, serine synthesis pathway, MG pathway, and nucleotide synthesis), which provides the biomacromolecules and other materials required for prolonging the cancer cell survival via enhancing DNA repair, inhibiting DNA damage and decreasing chromatin remodeling
